Kcnq2, Kcnq3 mouse PMID:18483067
GO-CAM causal activity model. Organism: Mus musculus.
Gene products: Kcnq2, Kcnq3

Activities:
1. activity of Kcnq2 [mutant phenotype: PMID 18483067]
   occurs in: hippocampus [PMID 18483067]
   is causally upstream of or within monoatomic ion transmembrane transport [mutant phenotype: PMID 18483067]
2. activity of Kcnq3 [mutant phenotype: PMID 18483067]
   occurs in: hippocampus [PMID 18483067]
   is causally upstream of or within monoatomic ion transmembrane transport [mutant phenotype: PMID 18483067]
3. activity of Kcnq2 [mutant phenotype: PMID 18483067]
   occurs in: hippocampus [PMID 18483067]
   is causally upstream of or within nerve development [mutant phenotype: PMID 18483067]
4. activity of Kcnq3 [mutant phenotype: PMID 18483067]
   occurs in: hippocampus [PMID 18483067]
   is causally upstream of or within nerve development [mutant phenotype: PMID 18483067]
5. activity of Kcnq2 [mutant phenotype: PMID 18483067]
   occurs in: hippocampus [PMID 18483067]
   is causally upstream of or within regulation of synaptic plasticity [mutant phenotype: PMID 18483067]
6. activity of Kcnq3 [mutant phenotype: PMID 18483067]
   occurs in: hippocampus [PMID 18483067]
   is causally upstream of or within regulation of synaptic plasticity [mutant phenotype: PMID 18483067]
7. activity of Kcnq2 [mutant phenotype: PMID 18483067]
   occurs in: granule cell [PMID 18483067]
   is causally upstream of or within gene expression [mutant phenotype: PMID 18483067]
8. activity of Kcnq3 [mutant phenotype: PMID 18483067]
   occurs in: granule cell [PMID 18483067]
   is causally upstream of or within gene expression [mutant phenotype: PMID 18483067]